Organism: Homo sapiens
Source: miRTarBase
Content: experimentally tested microRNA to target interactions; genes are those of the organism named

Weak evidence from HITS-CLIP, PMID 19536157 (5):
RBM41 WDR33 ATAD2B ARK2C HIPK3

Weak evidence from HITS-CLIP, PMID 23313552 (2):
- REPIN1 (replication initiator 1)
- PAFAH1B2 (platelet activating factor acetylhydrolase 1b catalytic subunit 2)

Weak evidence from HITS-CLIP, PMID 23824327 (8):
CMKLR1, DENND6A, MGAT5, MYO18A, OR6A2, SPANXN1, SPANXN5, TGFB2

Weak evidence from HITS-CLIP, PMID 27418678 (1):
TMEM233

Weak evidence from PAR-CLIP, PMID 20371350 (3):
ALDOA, OPHN1, ZNF425

Weak evidence from PAR-CLIP, PMID 22012620 (1):
- KCNMB1 (potassium calcium-activated channel subfamily M regulatory beta subunit 1)

Weak evidence from PAR-CLIP, PMID 22100165 (2):
- LRWD1 (leucine rich repeats and WD repeat domain containing 1)
- NDOR1 (NADPH dependent diflavin oxidoreductase 1)

Weak evidence from PAR-CLIP, PMID 22291592 (1):
FITM2

Weak evidence from PAR-CLIP, PMID 23446348 (3):
- SLC30A4 (solute carrier family 30 member 4)
- H2AC11 (H2A clustered histone 11)
- EN2 (engrailed homeobox 2)

Weak evidence from PAR-CLIP, PMID 23592263 (3):
SACK1G SCAMP1 CACNA2D3

Weak evidence from PAR-CLIP, PMID 24398324 (1):
C6orf120

Weak evidence from PAR-CLIP, PMID 26701625 (1):
E2F6

Weak evidence from PAR-CLIP, PMID 27292025 (1):
MORF4L2

microRNA: hsa-miR-8058
